Relations of Homo sapiens BMF in PhosphoSitePlus, through Pathway Commons

BMF has its phosphorylation controlled by MAPK1 [PMID 12591950, 22258404]; MAPK8 [PMID 12591950, 22258404].